UxaR regulon
Thermotoga maritima MSB8, RegPrecise 3

Biological process: Galacturonate utilization; Pectin utilization
Regulator family: GntR/Others
Regulator locus tag: TM0439
Regulog: UxaR - Thermotogales
Regulator type: Transcription factor
Regulation mode: repressor
Size: 16 genes in 4 operons
Method: comparative genomics reconstruction; positions are relative to the first gene's start codon

Regulated operons:
- pelA. Site: TGAAACATCAGATATCT at -29 (score 6.4). Genes: pelA (TM0433): Pectate lyase precursor (EC 4.2.2.2).
- aguE-aguF-aguG. Site: TGAAGTATCAGACATCA at -50 (score 5.4). Genes: aguE (TM0432): Alpha-1,4-digalacturonate ABC transporter, substrate binding protein; aguF (TM0431): Alpha-1,4-digalacturonate ABC transporter, permease protein 1; aguG (TM0430): Alpha-1,4-digalacturonate ABC transporter, permease protein 2.
- kdgA-kdgK-uxuB-uxuA. Site: TTAAATATCACATATCA at -23 (score 6). Genes: kdgA (TM0066): 2-dehydro-3-deoxyphosphogluconate aldolase; kdgK (TM0067): 2-keto-3-deoxygluconate kinase (EC 2.7.1.45); uxuB (TM0068): D-mannonate oxidoreductase (EC 1.1.1.57); uxuA (TM0069): Mannonate dehydratase (EC 4.2.1.8).
- aldH-pelB-gnd-uxaR-uxaE-uxuB2-gntE-gntK. Site: TGAAACATCAAACATCT at -25 (score 6.4). Genes: aldH (TM0436): alcohol dehydrogenase, zinc-containing; pelB (TM0437): Polygalacturonase (EC 3.2.1.15); gnd (TM0438): 6-phosphogluconate dehydrogenase, decarboxylating (EC 1.1.1.44); uxaR (TM0439): Regulator of pectin and galacturonate utilization, GntR family; uxaE (TM0440): D-tagaturonate epimerase; uxuB2 (TM0441): D-mannonate dehydrogenase (EC 1.1.1.57), NADPH-dependent; gntE (TM0442): novel D-mannonate-D-gluconate epimerase; gntK (TM0443): Gluconokinase (EC 2.7.1.12).
